TRAPPC8: pathway-derived functional interactions
Reactome functional interaction network. Organism: Homo sapiens.

- TRAPPC8 acts on [catalysis] CHM, CHML, GDI1, GDI2, RAB1A.
- TRAPPC8 is functionally linked, without direction, to [same complex] TRAPPC1, TRAPPC10, TRAPPC11, TRAPPC12, TRAPPC13, TRAPPC2B, TRAPPC2L, TRAPPC3, TRAPPC4, TRAPPC5, TRAPPC6A, TRAPPC6B, TRAPPC9.